# isoflavone 4'-O-methyltransferase
EC 2.1.1.46
Class: Transferases > Transferring one-carbon groups > Methyltransferases
Systematic name: S-adenosyl-L-methionine:4'-hydroxyisoflavone 4'-O-methyltransferase
Also called: 4'-hydroxyisoflavone methyltransferase; isoflavone methyltransferase; isoflavone O-methyltransferase

Reaction:
- S-adenosyl-L-methionine + a 4'-hydroxyisoflavone = S-adenosyl-L-homocysteine + a 4'-methoxyisoflavone

Reactions in KEGG:
- S-Adenosyl-L-methionine + Genistein <=> S-Adenosyl-L-homocysteine + Biochanin A (R02931)
- Daidzein + S-Adenosyl-L-methionine <=> Formononetin + S-Adenosyl-L-homocysteine (R06564)
- S-Adenosyl-L-methionine + 4'-Hydroxyisoflavone <=> S-Adenosyl-L-homocysteine + 4'-Methoxyisoflavone (R07331)

Substrates:
- S-adenosyl-L-methionine; 4'-hydroxyisoflavone

Products:
- S-adenosyl-L-homocysteine; 4'-methoxyisoflavone

Pathways:
- Isoflavonoid biosynthesis (map00943)
- Metabolic pathways (map01100)
- Biosynthesis of secondary metabolites (map01110)

Comment:
- Requires Mg2+ for activity. The enzyme catalyses the methylation of daidzein and genistein. It does not methylate naringenin, apigenin, luteolin or kaempferol.

Orthologs:
- 2,7,4'-trihydroxyisoflavanone 4'-O-methyltransferase / isoflavone 4'-O-methyltransferase (HI4OMT, K13259)

History:
- EC 2.1.1.46 created 1976, modified 2011

References:
- Wengenmayer H et al. Purification and properties of a S-adenosylmethionine: isoflavone 4'-O-methyltransferase from cell suspension cultures of Cicer arietinum L. Eur J Biochem 50:135-43 (1974) PMID:4452353
